Complex: TEAD4-YAP DNA-protein complex
Organism: Mus musculus
Source: CORUM 5.0

Subunits:
1. Tead4
2. Yap1